MNXR174668: Mg2+-ATPase

Reaction: H(+) (MNXM1) [side 1] + 1-hexacosanoyl-2-(9Z,12Z,15Z-octadecatrienoyl)-sn-glycero-3-phospho-L-serine (MNXM32644) [side 2] + ADP (MNXM40333) [side 1] + phosphate (MNXM9) [side 1] = 1-hexacosanoyl-2-(9Z,12Z,15Z-octadecatrienoyl)-sn-glycero-3-phospho-L-serine (MNXM32644) [side 1] + ATP (MNXM3) [side 1] + H2O (WATER) [side 1]
Mass and charge balanced. Transport between compartments.
Compounds:
- H(+) (MNXM1; mnx:PROTON), H, charge 1, SMILES [H+]
- 1-hexacosanoyl-2-(9Z,12Z,15Z-octadecatrienoyl)-sn-glycero-3-phospho-L-serine (MNXM32644; slm:000005886), C50H91NO10P, charge -1, SMILES CC/C=C\C/C=C\C/C=C\CCCCCCCC(=O)O[C@H](COC(=O)CCCCCCCCCCCCCCCCCCCCCCCCC)COP(=O)([O-])OC[C@H]([NH3+])C(=O)[O-]
- ADP (MNXM40333; chebi:456216), C10H12N5O10P2, charge -3, SMILES NC1=NC=NC2=C1N=CN2[C@@H]1O[C@H](COP(=O)([O-])OP(=O)([O-])[O-])[C@@H](O)[C@H]1O
- phosphate (MNXM9; chebi:43474), HO4P, charge -2, SMILES [H]OP(=O)([O-])[O-]
- ATP (MNXM3; chebi:30616), C10H12N5O13P3, charge -4, SMILES NC1=NC=NC2=C1N=CN2[C@@H]1O[C@H](COP(=O)([O-])OP(=O)([O-])OP(=O)([O-])[O-])[C@@H](O)[C@H]1O
- H2O (WATER; mnx:WATER), H2O, charge 0, SMILES [H]O[H]
EC numbers: 3.6.3.1 (Transferred entry: 7.6.2.1)

The same reaction in each source database:
- ModelSEED rxn18341 (Mg2+-ATPase; 3.6.3.1-RXN.ce.metaexp.CPD-8413_CPD-8413; ATP phosphohydrolase (phospholipid-flipping); aminophospholipid-transporting ATPase; flippase; phospholipid-translocating ATPase): H2O [inside] + ATP [inside] + 1-26:0-2-18:3-phosphatidylserine [inside] = ADP [inside] + Phosphate [inside] + H+ [inside] + 1-26:0-2-18:3-phosphatidylserine [outside]
